A pathway in Mus musculus.

Interactions (the order is not curated; it follows the arrows of the diagram):
1. LA leads to DGLA (catalysed by Fads2, Delta6 elongase)
2. LA leads to 9,10-EpOME (catalysed by CYP)
3. LA leads to 12,13-EpOME (catalysed by CYP)
4. LA leads to 9-HpODE
5. LA leads to 13-HpODE (catalysed by Alox15)
6. DGLA leads to 15-HETrE (catalysed by Alox15)
7. DGLA leads to AA (catalysed by Fads1)
8. AA leads to PGH2 (catalysed by Ptgs1/2 (Ptgs2))
9. AA leads to 15(R)-HpETE (catalysed by Ac-COX (aspirin triggered))
10. AA leads to 8-iso-PGF2alpha
11. AA leads to 8-iso-PGE2
12. AA leads to 20-HETE (catalysed by CYP)
13. AA leads to 9-HETE (catalysed by CYP)
14. AA leads to 11-HETE
15. AA leads to 5(6)-EET (catalysed by CYP)
16. AA leads to 8(9)-EET (catalysed by CYP)
17. AA leads to 11(12)-EET (catalysed by CYP)
18. AA leads to 14(15)-EET (catalysed by CYP)
19. AA leads to 16(R)-HETE (catalysed by CYP)
20. AA leads to 19(S)-HETE (catalysed by CYP)
21. AA leads to 5-HpETE (catalysed by Alox5)
22. AA leads to 8(S)-HpETE (catalysed by Alox8)
23. AA leads to 15(S)-HpETE (catalysed by Alox15)
24. AA leads to 12(S)-HpETE (catalysed by Alox12, Alox15)
25. PGH2 leads to PGD2 (catalysed by Ptdgs (Ptgds))
26. PGH2 leads to PGE2 (catalysed by Ptges)
27. PGH2 leads to PGF2alpha (catalysed by Ptgfs (Prxl2b))
28. PGH2 leads to TXA2 (catalysed by Tbxas1)
29. PGH2 leads to PGI2 (catalysed by Ptgis)
30. PGD2 leads to 13,14-Dihydro- 15-keto-PGD2
31. PGD2 leads to 11beta-PGF2alpha
32. PGD2 leads to PGJ2
33. PGD2 leads to 2,3-dinor-11beta-PGF2alpha
34. PGD2 leads to PGK2
35. 11beta-PGF2alpha leads to 13,14-Dihydro- 15-keto-PGF2alpha
36. PGJ2 leads to 15d-PGJ2
37. PGE2 leads to 15-keto-PGE2
38. PGE2 leads to PGK2
39. PGE2 leads to PGA2
40. PGE2 leads to 11b-PGE2
41. PGE2 leads to PGF2alpha (catalysed by Cbr1)
42. 15-keto-PGE2 leads to 13,14-Dihydro-15-keto-PGE2
43. PGA2 leads to PGB2
44. PGF2alpha leads to 15-keto PGF2alpha (catalysed by Hpgd)
45. 15-keto PGF2alpha leads to 13,14-Dihydro- 15-keto-PGF2alpha
46. 13,14-Dihydro- 15-keto-PGF2alpha leads to 13,14-Dihydro-PGF2alpha
47. TXA2 leads to TXB2
48. PGI2 leads to 6-keto-PGF1alpha
49. 6-keto-PGF1alpha leads to 6-keto PGE1
50. 15(R)-HpETE leads to 15(R)-HETE
51. 15(R)-HETE leads to 15-epi-LXA4
52. 15(R)-HETE leads to 15-epi-LXB4
53. 5(6)-EET leads to 5(6)-DHET (catalysed by Ephx2 (sEH))
54. 8(9)-EET leads to 8(9)-DHET (catalysed by Ephx2 (sEH))
55. 11(12)-EET leads to 11(12)-DHET (catalysed by Ephx2 (sEH))
56. 14(15)-EET leads to 14(15)-DHET (catalysed by Ephx2 (sEH))
57. 5-HpETE leads to LTA4
58. 5-HpETE leads to 5-HETE (catalysed by GPX1)
59. LTA4 leads to 6-trans-LTB4
60. LTA4 leads to LTC4 (catalysed by Ltc4s)
61. LTA4 leads to LTB4 (catalysed by Lta4h)
62. LTC4 leads to LTD4 (catalysed by Ggt1)
63. LTD4 leads to 11-trans-LTD4
64. LTD4 leads to LTE4 (catalysed by Dpep1)
65. LTE4 leads to 11-trans-LTE4
66. LTB4 leads to 12-Keto-LTB4
67. LTB4 leads to 20-hydroxy-LTB4
68. 20-hydroxy-LTB4 leads to 20-carboxy-LTB4
69. 5-HETE leads to 5,15-diHETE (catalysed by Alox15)
70. 5-HETE leads to 5-oxoETE
71. 8(S)-HpETE leads to 8(S)-HETE
72. 15(S)-HpETE leads to LXB4
73. 15(S)-HpETE leads to 15(S)-HETE (catalysed by GPX1)
74. 15(S)-HpETE leads to 14,15-LTE4
75. 15(S)-HETE leads to LXA4 (catalysed by Alox15)
76. 15(S)-HETE leads to 8,15-DiHETE
77. 15(S)-HETE leads to 15-oxoETE
78. 12(S)-HpETE leads to 12(S)-HETE
79. 12(S)-HETE leads to 12-oxoETE
80. 9,10-EpOME leads to 9,10-DiHOME (catalysed by Ephx2 (sEH))
81. 12,13-EpOME leads to 12,13-DiHOME (catalysed by Ephx2 (sEH))
82. 9-HpODE leads to 9,10,13-TriHOME
83. 9-HpODE leads to 9-HODE
84. 9-HODE leads to 9-oxoODE
85. 13-HpODE leads to 13-HODE
86. 13-HpODE leads to 9,12,13-TriHOME
87. 13-HODE leads to 13-oxoODE
88. 18-HEPE leads to RvE1
89. ALA leads to EPA (catalysed by Fads2, Elongase, Fads1)
90. EPA -- 18-HEPE + 11-HEPE + 8-HEPE + 9-HEPE
91. EPA leads to 18R-HEPE (catalysed by Ac-COX (aspirin triggered))
92. EPA leads to 5-HpEPE (catalysed by Alox5)
93. EPA leads to 14(15)-EpETE (catalysed by CYP)
94. EPA leads to 12-HpEPE (catalysed by Alox12)
95. EPA leads to 17(18)-EpETE (catalysed by CYP)
96. EPA leads to 15-HpEPE (catalysed by Alox15)
97. EPA leads to DHA (catalysed by [Peroxisomal beta-oxidation], Elongase, Fads2)
98. 18R-HEPE leads to RvE1 (catalysed by Ephx2 (sEH))
99. 5-HpEPE leads to 5-HEPE
100. 14(15)-EpETE leads to 14,15-DiHETE (catalysed by Ephx2 (sEH))
101. 12-HpEPE leads to 12-HEPE
102. 17(18)-EpETE leads to 17,18-DiHETE (catalysed by Ephx2 (sEH))
103. 15-HpEPE leads to 15-HEPE
104. DHA -- 10-HDHA + 20-HDHA + 13-HDHA
105. DHA leads to 4-HpDHA
106. DHA leads to 7-HpDHA (catalysed by Alox5)
107. DHA leads to 11-HpDHA (catalysed by Alox12)
108. DHA leads to 14-HpDHA (catalysed by Alox12)
109. DHA leads to 17-HpDHA (catalysed by Alox15)
110. DHA leads to 17R-HDHA (catalysed by Ac-COX (aspirin triggered))
111. 4-HpDHA leads to 4-HDHA
112. 7-HpDHA leads to 7-HDHA
113. 11-HpDHA leads to 11-HDHA
114. 14-HpDHA leads to 14-HDHA
115. 14-HDHA leads to Mar1
116. 17-HpDHA leads to 17-HDHA
117. 17-HpDHA leads to PD1
118. 17-HDHA leads to PDX
119. 17-HDHA leads to RvD1 (catalysed by Alox5)
120. 17-HDHA leads to RvD2 (catalysed by Alox5)
121. 17R-HDHA leads to RvD1 (catalysed by sEH (Ephx2))

Genes and proteins (21): Hpgd, Ephx2, Prxl2b, Ptgds, Ptges, Ptgis, Tbxas1, Alox5, Alox8, Alox12, Alox15, Fads1, Fads2, Ptgs2, Ltc4s, Lta4h, Ggt1, Dpep1, Gpx1, Cbr1, Hpgds

Metabolites: 11-HETE (CHEBI:138332), LA (CHEBI:17351), AA (CHEBI:15843), 8-iso-PGF2alpha (CHEBI:34505), PGH2 (CHEBI:15554), TXA2 (CHEBI:15627), TXB2 (CHEBI:28728), PGE2 (CHEBI:15551), 11b-PGE2 (CHEBI:140932), PGA2 (CHEBI:27820), PGB2 (CHEBI:28099), 15-keto-PGE2 (CHEBI:15547), 13,14-Dihydro-15-keto-PGE2 (CHEBI:15550), PGD2 (CHEBI:15555), PGK2 (CHEBI:165341), PGJ2 (CHEBI:27485), 15d-PGJ2 (CHEBI:34159), 11beta-PGF2alpha (CHEBI:27595), 13,14-Dihydro- 15-keto-PGF2alpha (CHEBI:63976), 13,14-Dihydro- 15-keto-PGD2 (CHEBI:72603), 2,3-dinor-11beta-PGF2alpha (CHEBI:165323), PGF2alpha (CHEBI:15553), 15-keto PGF2alpha (CHEBI:28442), 6-keto-PGF1alpha (CHEBI:28158), PGI2 (CHEBI:15552), 13,14-Dihydro- 15-keto-PGF2alpha, 13,14-Dihydro-PGF2alpha (CHEBI:88346), 6-keto PGE1 (CHEBI:28269), 15(R)-HpETE (CHEBI:82627), 15(R)-HETE (CHEBI:63989), 15-epi-LXA4 (CHEBI:72789), 15-epi-LXB4 (CHEBI:63991), 20-HETE (CHEBI:34306), 9-HETE (CHEBI:34306), 5(6)-EET (CHEBI:34450), 8(9)-EET (CHEBI:34490), 11(12)-EET (CHEBI:34130), 14(15)-EET (CHEBI:34157), 5(6)-DHET (CHEBI:63974), 8(9)-DHET (CHEBI:63970), 11(12)-DHET (CHEBI:63969), 14(15)-DHET (CHEBI:63966), 15(S)-HpETE (CHEBI:15628), LXB4 (CHEBI:6499), 15(S)-HETE (CHEBI:15558), 14,15-LTE4 (CHEBI:63986), LXA4 (CHEBI:6498), 8,15-DiHETE (CHEBI:88456), 15-oxoETE (CHEBI:15559), 12(S)-HpETE (CHEBI:15626), 12(S)-HETE (CHEBI:34146), 12-oxoETE (CHEBI:34151), 8(S)-HpETE (CHEBI:34487), 8(S)-HETE (CHEBI:34486), 5-HpETE (CHEBI:91268), 5-HETE (CHEBI:28209), 5,15-diHETE (CHEBI:72867), LTA4 (CHEBI:15651), LTC4 (CHEBI:16978), LTD4 (CHEBI:28666), LTE4 (CHEBI:15650), LTB4 (CHEBI:15647), 6-trans-LTB4 (CHEBI:63981), 11-trans-LTD4 (CHEBI:140493), 11-trans-LTE4 (CHEBI:72779), 20-hydroxy-LTB4 (CHEBI:15646), 20-carboxy-LTB4 (CHEBI:27562), DGLA (CHEBI:53486), 9,10-EpOME (CHEBI:34494), 12,13-EpOME (CHEBI:38299), 9,10-DiHOME (CHEBI:72663), 12,13-DiHOME (CHEBI:72665), 9-HpODE (CHEBI:34498), 9-HODE (CHEBI:34496), 9-oxoODE (CHEBI:72842), 9,10,13-TriHOME (CHEBI:34499), 13-HpODE (CHEBI:91272), 9,12,13-TriHOME (CHEBI:34506), 13-oxoODE (CHEBI:72815), 13-HODE (CHEBI:34154), EPA (CHEBI:28364), 18R-HEPE (CHEBI:81563), RvE1 (CHEBI:81559), 14(15)-EpETE (CHEBI:88457), 14,15-DiHETE (CHEBI:88459), 17(18)-EpETE (CHEBI:72853), 17,18-DiHETE (CHEBI:88349), 5-HEPE (CHEBI:140934), 12-HEPE (CHEBI:88345), 12-HpEPE (CHEBI:78909), 15-HEPE (CHEBI:88347), 15-HpEPE (PubChem-compound 6438853), 5-HpEPE (CHEBI:145815), 8-HEPE (CHEBI:157747), 11-HEPE (CHEBI:131889), 18-HEPE (CHEBI:72802), 9-HEPE (CHEBI:89570), ALA (CHEBI:27432), DHA (CHEBI:28125), 4-HpDHA, 4-HDHA (CHEBI:72624), 7-HDHA (CHEBI:72623), 7-HpDHA (CHEBI:156049), 11-HDHA (CHEBI:72794), 11-HpDHA (CHEBI:156131), 14-HDHA (CHEBI:137347), 14-HpDHA (CHEBI:140279), Mar1 (CHEBI:165254), RvD1 (CHEBI:81564), 17R-HDHA (CHEBI:91137), 17-HpDHA (CHEBI:136113), 17-HDHA (CHEBI:72637), PD1 (CHEBI:138655), PDX (CHEBI:138653), RvD2 (CHEBI:81565), 10-HDHA (CHEBI:72640), 13-HDHA (CHEBI:72608), 20-HDHA (CHEBI:72615), 15-HETrE (CHEBI:88348),
8-iso-PGE2 (CHEBI:131888), 5-oxoETE (CHEBI:52449), 16(R)-HETE (CHEBI:34162), 12-Keto-LTB4 (CHEBI:27814), 19(S)-HETE (CHEBI:34185)

Pathway name: Oxylipins pathways
Mus musculus pathway, WikiPathways WP5140
Classified as: classic metabolic pathway; fatty acid biosynthetic pathway

This pathway shows different oxylipins (such as eicosanoids and docosanoids) which are derived from arachidonic acid (AA), dihomo-γ-linolenic acid (DGLA), linoleic acid (LA), eicosapentaenoic acid (EPA), alpha-linoleic acid (ALA) and docosahexaenoic acid (DHA).

Linked pathways: Peroxisomal beta-oxidation
Diagram labels: Inflammatory Pathways (omega-6 derived); non-enzymatic; COX/non- enzymatic; Anti-inflammatory Pathways (omega-3 derived)
References:
- Tam VC (2013) Lipidomic profiling of bioactive lipids by mass spectrometry during microbial infections Semin Immunol.. PMID 24084369
- Astarita G et al. (2015) Targeted lipidomic strategies for oxygenated metabolites of polyunsaturated fatty acids Biochim Biophys Acta. PMID 25486530